MNXR201569: reaction in the MetaNetX namespace

Reaction: testosterone 17-sulfate [side 1] + 2 Na(+) [side 1] = testosterone 17-sulfate [side 2] + 2 Na(+) [side 2]
Mass and charge balanced. Transport between compartments.

The same reaction in each source database:
- Rhea 71375: testosterone 17-sulfate(out) + 2 Na(+)(out) = testosterone 17-sulfate(in) + 2 Na(+)(in)
